A KEGG ortholog group

Reactions catalysed:
Acyl-CoA + 1-Acylglycerol <=> CoA + 1,2-Diacyl-sn-glycerol (R03755)
2,3-Dehydroacyl-CoA + 1-Acylglycerol <=> CoA + 1,2-Diacyl-sn-glycerol (R03756)

Pathways:
Glycerolipid metabolism (map00561)
Metabolic pathways (map01100)

Functional classification:
Enzymes > 2. Transferases > 2.3  Acyltransferases > 2.3.1  Transferring groups other than aminoacyl groups > 2.3.1.22  2-acylglycerol O-acyltransferase

This ortholog is 2-acylglycerol O-acyltransferase 1.
KEGG ortholog K14458
Symbol: MOGAT1, MGAT1
EC: 2.3.1.22

Genes in model organisms:
Homo sapiens (human): MOGAT1
Mus musculus (house mouse): Mogat1
Caenorhabditis elegans (nematode): K07B1.4
Rattus norvegicus (rat): Mogat1

Cross-references:
GO: 0003846

References:
Shi Y and Cheng D. Beyond triglyceride synthesis: the dynamic functional roles of MGAT and DGAT enzymes in energy metabolism. Am J Physiol Endocrinol Metab 297:E10-8 (2009) doi:10.1152/ajpendo.90949.2008
Yen CL et al. Identification of a gene encoding MGAT1, a monoacylglycerol acyltransferase. Proc Natl Acad Sci U S A 99:8512-7 (2002) doi:10.1073/pnas.132274899
